Organism: Homo sapiens

Regulation collected from pathway and interaction resources:
- E2F4 (Transcription factor E2F4) regulates transcription of [this gene product] [HTRIdb; PMID 17531812]

Intercellular roles and location: cell surface, plasma membrane, receptor, transmembrane

Target: OR9K2
Identifier: Q8NGE7
Protein name: Olfactory receptor 9K2